Caption: The central metabolic pathway of Synechocystis sp. PCC 6803 in the integration of metabolites described in this study. Thick arrows indicate the direction of the metabolic flow of the Calvin cycle.
Paper: Difference in metabolite levels between photoautotrophic and photomixotrophic cultures of Synechocystis sp. PCC 6803 examined by capillary electrophoresis electrospray ionization mass spectrometry. Hideyuki Takahashi, et al. J Exp Bot. 2008 Aug;59(11):3009-3018. PMC2504344, Fig. 2
Pathway figure: The central metabolic pathway of Synechocystis sp
